Compound: Oleanolate 3-O-beta-D-glucoside
KEGG compound C22130

## Properties
* Formula: C36H58O8
* Exact mass: 618.4132
* Mol weight: 618.8409

## Reactions
* UDP-glucose + Oleanolic acid <=> UDP + Oleanolate 3-O-beta-D-glucoside (R12389, EC 2.4.1.368)

## Cross-references
* PubChem: 405226322
* ChEBI: 182952
